SR 140333
Rattus norvegicus, Comparative Toxicogenomics Database, MeSH C085215

Interactions in context:
- SR 140333 inhibits the reaction [JP8 aviation fuel results in increased expression of TAC1 protein] (PMID 17574719)
- SR 140333 inhibits the reaction [TAC1 protein results in decreased metabolism of Progesterone] (PMID 15951421)
- SR 140333 inhibits the reaction [Xylenes results in increased expression of TAC1 protein] (PMID 17574719)
- SR 140333 binds to and results in decreased activity of TACR1 protein (PMID 11245602, 9179376, 9219603)
- [SR 140333 binds to and results in decreased activity of TACR1 protein] which results in increased susceptibility to Morphine (PMID 14511336)
